Relations of Homo sapiens MYBBP1A in Comparative Toxicogenomics Database, through Pathway Commons
Pathway Commons computed the links between genes from records about chemicals. Many just mean that two genes share a chemical or a treatment in the cited papers.

MYBBP1A has its expression controlled by FGF2 [PMID 37664457].
MYBBP1A has its state changed by OGA.
MYBBP1A is affected by (-)-epigallocatechin 3-gallate [PMID 31195006]; 17beta-estradiol [PMID 23019147, 31614463]; 2,2',4,4'-Tetrabromodiphenyl ether [PMID 31675489]; 2,3,7,8-tetrachlorodibenzodioxine [PMID 19770486, 22903824]; 2,4,6-tribromophenol [PMID 31675489]; 2,4-dibromophenyl 2,4,6-tribromophenyl ether [PMID 31675489]; Aflatoxin B2 alpha [PMID 30157460]; Arsenic Trioxide [PMID 25419056]; Bisphenol B [PMID 34186270]; Copper [PMID 20971185]; FR900359 [PMID 37730182]; N(alpha)-methyl-L-tryptophan [PMID 31054353]; Resveratrol [PMID 18089832]; acrolein [PMID 32699268, 32845096]; acrylamide [PMID 32763439]; alpha phellandrene [PMID 25075043]; alpha-pinene [PMID 32699268]; aristolochic acid A [PMID 33212167]; atrazine [PMID 22378314]; bisphenol A [PMID 31675489, 34186270, 37567409]; bisphenol F [PMID 34186270]; caffeine [PMID 35688186]; cisplatin [PMID 27594783]; clozapine [PMID 34122009]; cobalt dichloride [PMID 19320972].
MYBBP1A is affected by copper(II) oxide [PMID 22077320]; coumarin [PMID 35688186]; cyclosporin A [PMID 19770486, 20106945]; decabromodiphenyl ether [PMID 31675489]; dicrotophos [PMID 28302478]; dioxygen [PMID 26516004]; doxorubicin [PMID 29803840]; enzyme inhibitor [PMID 23301498]; genistein [PMID 23019147]; ivermectin [PMID 32959892]; methyl methanesulfonate [PMID 23649840]; ozone [PMID 32699268, 32845096]; perfluorononanoic acid [PMID 32588087]; potassium chromate [PMID 22714537]; ribonucleotide; silicon dioxide [PMID 25895662]; sodium arsenite [PMID 28595984, 34032870]; sunitinib [PMID 31533062]; temozolomide [PMID 31758290]; titanium dioxide [PMID 30910687]; trichostatin A [PMID 28542535]; urethane [PMID 28818685]; valproic acid [PMID 17292431, 25979313, 29154799]; volatile organic compound [PMID 32699268].